A human disease entry

[Genes]
IHH (Indian hedgehog signaling molecule)

[Pathways]
Hedgehog signaling pathway (hsa04340)

[Networks]
HH signaling (nt06501)

This disease is Acrocapitofemoral dysplasia.
KEGG disease H00675
Category: Congenital malformation

Acrocapitofemoral dysplasia (ACFD) is an autosomal recessive skeletal dysplasia characterized by short stature with brachydactyly, a narrow thorax, and a relatively large head. Radiographically, cone-shaped epiphyses are present in the hands and hips.

[Classification]
Human diseases in ICD-11 classification > 20 Developmental anomalies > Multiple developmental anomalies or syndromes > LD24  Syndromes with skeletal anomalies as a major feature
Pathway-based classification of diseases > Signal transduction > nt06501  HH signaling

[Cross-references]
ICD-11: LD24.8Y
MeSH: C564334
OMIM: 607778

[References]
Hellemans J et al. Homozygous mutations in IHH cause acrocapitofemoral dysplasia, an autosomal recessive disorder with cone-shaped epiphyses in hands and hips. Am J Hum Genet 72:1040-6 (2003) doi:10.1086/374318
Mortier GR et al. Acrocapitofemoral dysplasia: an autosomal recessive skeletal dysplasia with cone shaped epiphyses in the hands and hips. J Med Genet 40:201-7 (2003) doi:10.1136/jmg.40.3.201
